Pathway figure: cGAS-STING pathway as a promising target for digestive diseases: insights from natural plant products
Paper: cGAS-STING pathway as a promising target for digestive diseases: insights from natural plant products. Dan Long, et al. Front Nutr. 2025;12(NA). PMC12226309, F2

Caption: Potential role of cGAS-STING signaling pathway in the pathogenesis of IBD
